EC 2.7.8.10: sphingosine cholinephosphotransferase

Reaction catalysed:
- CDP-choline + sphing-4-enine = sphing-4-enine-phosphocholine + CMP + H(+)
Class: Transferases (EC 2.-.-.-) > Transferring phosphorus-containing groups (EC 2.7.-.-) > Transferases for other substituted phosphate groups (EC 2.7.8.-)
Rhea reactions: CDP-choline + sphing-4-enine = sphing-4-enine-phosphocholine + CMP + H(+) (RHEA:21224)
